PEX7: pathway-derived functional interactions
Reactome functional interaction network. Organism: Homo sapiens.

- PEX7 is functionally linked, without direction, to [same complex, shared input] ACAA1, AGPS, PEX1, PEX10, PEX12, PEX13, PEX14, PEX2, PEX26, PEX5, PEX6, PHYH, RPS27A, UBA52, UBB, UBC, UBE2D1, UBE2D2, UBE2D3, ZFAND6.